Regulon: Mur regulon
Species: Oceanicola granulosus HTCC2516
Database: RegPrecise 3
Biological process: Manganese homeostasis
Effector: Manganese ion, (Mn2+)
Regulator family: FUR
Regulator locus tag: OG2516_03730
Regulog: Mur - Rhodobacterales
Regulator type: Transcription factor
Regulation mode: repressor
Size: 1 genes in 1 operons
Method: comparative genomics reconstruction; positions are relative to the first gene's start codon

Regulated operons:
- mntX. Site: ATTGCGAATTATTCGCAAT at -39 (score 5.9). Genes: mntX (OG2516_13601): Predicted manganese transporter.
